ASIC1 (amiloride-sensitive cation channel 2, neuronal)
Signalling relations curated in SPIKE. Organism: Homo sapiens.

- Interacts with: PICK1 (IP) [PMID 11802773, 16713569]